ift122 (ZFIN:ZDB-GENE-040426-2449)
GO-CAM causal activity model. Organism: Danio rerio.

Annotated activities:
- ift122 acts causally upstream of or within cilium assembly [mutant phenotype: PMID 20493458]
- ift122 acts causally upstream of or within photoreceptor cell morphogenesis [mutant phenotype: PMID 27681595]
- ift122 acts causally upstream of or within opsin transport [mutant phenotype: PMID 27681595]
- ift122 acts causally upstream of or within melanosome transport [mutant phenotype: PMID 24938409]
- ift122 acts causally upstream of or within photoreceptor cell maintenance [mutant phenotype: PMID 27681595]